Acap1: innate immunity interactions
Curated in InnateDB. Organism: Mus musculus.

Gulp1 physically interacts with Acap1 (physical interaction). coimmunoprecipitation, fibroblast, embryonic fibroblast cell line, PMID 17398097